Pathway: diglucosyl-diacylglycerol biosynthesis
Organism: Bacillus cereus (strain 03BB102)

Class: Glycolipid metabolism

Member: Processive diacylglycerol beta-glucosyltransferase, gene ugtP (BCA_0530), UniProt C1EWE6, EC 2.4.1.315
  a 1,2-diacyl-3-O-(beta-D-glucopyranosyl)-sn-glycerol + UDP-alpha-D-glucose = a 1,2-diacyl-3-O-(beta-D-Glc-(1->6)-beta-D-Glc)-sn-glycerol + UDP + H(+) [RHEA:39031]
  a 1,2-diacyl-3-O-(beta-D-Glc-(1->6)-beta-D-Glc)-sn-glycerol + UDP-alpha-D-glucose = a 1,2-diacyl-3-O-(beta-D-Glc-(1->6)-beta-D-Glc-(1->6)-beta-D-Glc)-sn-glycerol + UDP + H(+) [RHEA:39027]
  a 1,2-diacyl-sn-glycerol + UDP-alpha-D-glucose = a 1,2-diacyl-3-O-(beta-D-glucopyranosyl)-sn-glycerol + UDP + H(+) [RHEA:17285]
  Location: Cell membrane
  Function: Processive glucosyltransferase involved in the biosynthesis of both the bilayer- and non-bilayer-forming membrane glucolipids. Is able to successively transfer up to three glucosyl residues to diacylglycerol (DAG), thereby catalyzing the formation of beta-monoglucosyl-DAG (3-O-(beta-D-glucopyranosyl)-1,2-diacyl-sn-glycerol), beta-diglucosyl-DAG (3-O-(beta-D-glucopyranosyl-beta-(1->6)-D-glucopyranosyl)-1,2-diacyl-sn-glycerol) and beta-triglucosyl-DAG (3-O-(beta-D-glucopyranosyl-beta-(1->6)-D-glucopyranosyl-beta-(1->6)-D-glucopyranosyl)-1,2-diacyl-sn-glycerol). Beta-diglucosyl-DAG is the predominant glycolipid found in Bacillales and is also used as a membrane anchor for lipoteichoic acid (LTA).
  Evidence for the pathway: by sequence model
